Candidate Homo sapiens genes, from OCR of the figure and alias matching: DNMT1, PTEN, MTOR, EZH2, MYC, SIRT3, SIRT1

Caption: Melatonin exerts its anticancer effects by inhibiting cancer cell proliferation, promoting apoptosis, reducing metastasis and drug resistance through multiple mechanisms, including regulation of energy metabolism, epigenetic modification, signaling pathways, and tumor suppressor gene expression. (GLUT1: Glucose transporter 1; OXPHOS:oxidative phosphorylation; AMPK: AMP-activated protein kinase; HIF-1α: Hypoxia-inducible factor 1α; SIRT1/NAD+: Deacetylase; EZH2 (H3K27me3): Histone methyltransferase; DNMT1: DNA methyltransferase 1; ACC/CPT1: Acetyl-CoA carboxylase and carnitine palmitoyltransferase 1). Created in BioRender. cao, y. (2025) https://BioRender.com/bqm60d5
Paper: Melatonin: a natural guardian in cancer treatment. Yurou Cao, et al. Front Pharmacol. 2025;16(NA). PMC12314884, F2
Pathway figure: Melatonin: a natural guardian in cancer treatment
